L-valine biosynthesis in Ralstonia nicotianae (strain ATCC BAA-1114 / GMI1000) (Ralstonia solanacearum)

Class: Amino-acid biosynthesis

Sub-pathway: L-valine from pyruvate
Step 2 of 4: Ketol-acid reductoisomerase (NADP(+)), gene ilvC (RSc2075), UniProt Q8XXN8, EC 1.1.1.86
  (2R)-2,3-dihydroxy-3-methylbutanoate + NADP(+) = (2S)-2-acetolactate + NADPH + H(+) [RHEA:22068]
  (2R,3R)-2,3-dihydroxy-3-methylpentanoate + NADP(+) = (S)-2-ethyl-2-hydroxy-3-oxobutanoate + NADPH + H(+) [RHEA:13493]
  Cofactors: Mg(2+)
  Function: Involved in the biosynthesis of branched-chain amino acids (BCAA). Catalyzes an alkyl-migration followed by a ketol-acid reduction of (S)-2-acetolactate (S2AL) to yield (R)-2,3-dihydroxy-isovalerate. In the isomerase reaction, S2AL is rearranged via a Mg-dependent methyl migration to produce 3-hydroxy-3-methyl-2-ketobutyrate (HMKB). In the reductase reaction, this 2-ketoacid undergoes a metal-dependent reduction by NADPH to yield (R)-2,3-dihydroxy-isovalerate.
  Evidence for the pathway: by sequence model
Step 3 of 4: Dihydroxy-acid dehydratase, gene ilvD (RSc2412), UniProt Q8XWR1, EC 4.2.1.9
  (2R)-2,3-dihydroxy-3-methylbutanoate => 3-methyl-2-oxobutanoate + H2O [RHEA:24809]
  (2R,3R)-2,3-dihydroxy-3-methylpentanoate => (S)-3-methyl-2-oxopentanoate + H2O [RHEA:27694]
  Cofactors: [2Fe-2S] cluster, Mg(2+)
  Function: Functions in the biosynthesis of branched-chain amino acids. Catalyzes the dehydration of (2R,3R)-2,3-dihydroxy-3-methylpentanoate (2,3-dihydroxy-3-methylvalerate) into 2-oxo-3-methylpentanoate (2-oxo-3-methylvalerate) and of (2R)-2,3-dihydroxy-3-methylbutanoate (2,3-dihydroxyisovalerate) into 2-oxo-3-methylbutanoate (2-oxoisovalerate), the penultimate precursor to L-isoleucine and L-valine, respectively.
  Evidence for the pathway: by sequence model
